Pathway figure: Proteins involved in chromosomal fragility
Paper: DNA Secondary Structure at Chromosomal Fragile Sites in Human Disease. Ryan G Thys, et al. Curr Genomics. 2015 Feb;16(1):60-70. PMC4412965, Fig. (3)
Text mining of the figure suggests these Homo sapiens genes: GEN1, WRN, RAD51, ERCC1, BLM, MUS81, BRCA1, FANCD2, ATM, ATR, HUS1, POLN, RNASEH1

Caption: Proteins involved in chromosomal fragility. During replication fork progression, replication stress can uncouple the helicase complex from the DNA polymerase, allowing for single-stranded DNA to form stable secondary structure that can cause fork stall and collapse. Proteins in-volved in the ATR pathway (light green box) are important for fragile site stability, as loss of expression leads to an increase in breakage. Sever-al proteins able to recognize and resolve DNA secondary structures (purple box) are also essential for fragility. Repair pathway proteins, such as those in NHEJ (dark green box) and translesion synthesis (blue box), also stabilize fragile sites.
